EC 3.1.3.84: ADP-ribose 1''-phosphate phosphatase (BRENDA)
MetaCyc pathways: tRNA splicing I

Shull, N.P.; Spinelli, S.L.; Phizicky, E.M. A highly specific phosphatase that acts on ADP-ribose 1''-phosphate, a metabolite of tRNA splicing in Saccharomyces cerevisiae (2005), Nucleic Acids Res., 33, 650-660.
Organisms: Saccharomyces cerevisiae, Saccharomyces cerevisiae NSY32
Protein: POA1 (P38218) [Saccharomyces cerevisiae, Saccharomyces cerevisiae NSY32]
Natural substrates and products: ADP-ribose 1''-phosphate + H2O -> ADP-ribose + phosphate (Poa1p is highly specific for ADP-ribose 1''-phosphate, Poa1p is responsible for about 90% of ADP-ribose 1''-phosphate processing activity in yeast extracts) [Saccharomyces cerevisiae, Saccharomyces cerevisiae NSY32]
Substrates and products: ADP-ribose 1''-phosphate + H2O -> ADP-ribose + phosphate (Poa1p is highly specific for ADP-ribose 1''-phosphate) [Saccharomyces cerevisiae, Saccharomyces cerevisiae NSY32]; Poa1p does not recognize pAp as substrate [Saccharomyces cerevisiae, Saccharomyces cerevisiae NSY32]
Inhibitors (-): 2'-CMP [Saccharomyces cerevisiae]; 3'-AMP [Saccharomyces cerevisiae]; ADP [Saccharomyces cerevisiae]; ADP-ribose (strong inhibition) [Saccharomyces cerevisiae]; AppA [Saccharomyces cerevisiae]; Poa1p is not inhibited by 5'3'-ADP , 5'-AMP, 2'-AMP, 2'-GMP, 3'-GMP, 3'-CMP, D-ribose-1-phosphate, D-ribose-5-phosphate, D-glucose-1-phosphate, D-fructose-6-phosphate, and glyceraldehyde-3-phosphate [Saccharomyces cerevisiae]; NAD+ [Saccharomyces cerevisiae]; NADP+ [Saccharomyces cerevisiae]
Ki: 0.03 mM for ADP-ribose (in 20 mM Tris-HCl, pH 7.5, 5 mM MgCl2, 2.5 mM spermidine, 100 mM dithiothreitol, 0.4% (v/v) Triton X-100, at 30°C) [Saccharomyces cerevisiae]; 1 mM for AppA (in 20 mM Tris-HCl, pH 7.5, 5 mM MgCl2, 2.5 mM spermidine, 100 mM dithiothreitol, 0.4% (v/v) Triton X-100, at 30°C) [Saccharomyces cerevisiae]; 1.5 mM for NAD+ (in 20 mM Tris-HCl, pH 7.5, 5 mM MgCl2, 2.5 mM spermidine, 100 mM dithiothreitol, 0.4% (v/v) Triton X-100, at 30°C) [Saccharomyces cerevisiae]; 2 mM for NADP+ (in 20 mM Tris-HCl, pH 7.5, 5 mM MgCl2, 2.5 mM spermidine, 100 mM dithiothreitol, 0.4% (v/v) Triton X-100, at 30°C) [Saccharomyces cerevisiae]; 10 mM for ADP (Ki above 10 mM, in 20 mM Tris-HCl, pH 7.5, 5 mM MgCl2, 2.5 mM spermidine, 100 mM dithiothreitol, 0.4% (v/v) Triton X-100, at 30°C) [Saccharomyces cerevisiae]; 10 mM for 3'-AMP (Ki above 10 mM, in 20 mM Tris-HCl, pH 7.5, 5 mM MgCl2, 2.5 mM spermidine, 100 mM dithiothreitol, 0.4% (v/v) Triton X-100, at 30°C) [Saccharomyces cerevisiae]; 10 mM for 2'-CMP (Ki above 10 mM, in 20 mM Tris-HCl, pH 7.5, 5 mM MgCl2, 2.5 mM spermidine, 100 mM dithiothreitol, 0.4% (v/v) Triton X-100, at 30°C) [Saccharomyces cerevisiae]
KM: 0.0028 mM for ADP-ribose 1''-phosphate (in 20 mM Tris-HCl, pH 7.5, 5 mM MgCl2, 2.5 mM spermidine, 100 mM dithiothreitol, 0.4% (v/v) Triton X-100, at 30°C) [Saccharomyces cerevisiae]
kcat: 0.028 s-1 for ADP-ribose 1''-phosphate (in 20 mM Tris-HCl, pH 7.5, 5 mM MgCl2, 2.5 mM spermidine, 100 mM dithiothreitol, 0.4% (v/v) Triton X-100, at 30°C) [Saccharomyces cerevisiae]
kcat/KM: 10 mM-1 s-1 for ADP-ribose 1''-phosphate (in 20 mM Tris-HCl, pH 7.5, 5 mM MgCl2, 2.5 mM spermidine, 100 mM dithiothreitol, 0.4% (v/v) Triton X-100, at 30°C) [Saccharomyces cerevisiae]
Molecular weight: 27000 Da (estimated from amino acid sequence) [Saccharomyces cerevisiae]
pH optimum: 6 [Saccharomyces cerevisiae]
pH range: 5-7 [Saccharomyces cerevisiae]
Purification: Talon resin column chromatography [Saccharomyces cerevisiae]
Names used: Appr1p phosphatase [Saccharomyces cerevisiae]; ORF YBR022w [Saccharomyces cerevisiae]; Poa1p [Saccharomyces cerevisiae]

Saikatendu, K.S.; Joseph, J.S.; Subramanian, V.; Clayton, T.; Griffith, M.; Moy, K.; Velasquez, J.; Neuman, B.W.; Buchmeier, M.J.; Stevens, R.C.; Kuhn, P. Structural basis of severe acute respiratory syndrome coronavirus ADP-ribose-1’’-phosphate dephosphorylation by a conserved domain of nsP3 (2005), Structure, 13, 1665-1675.
Organisms: Severe acute respiratory syndrome-related coronavirus
Protein: Tor2
Substrates and products: ADP-ribose 1''-phosphate + H2O -> ADP-ribose + phosphate
KM: 0.0527 mM for ADP-ribose 1''-phosphate (in 50 mM Tris (pH 7.5), 1 mM MgCl2, 0.1 mM sodium azide, temperature not specified in the publication)
kcat: 0.0865 s-1 for ADP-ribose 1''-phosphate (in 50 mM Tris (pH 7.5), 1 mM MgCl2, 0.1 mM sodium azide, temperature not specified in the publication)
Molecular weight: 19520 Da (calculated from amino acid sequence)
pI: 6.9 (calculated from amino acid sequence)
Crystal structure: nanodroplet vapor diffusion method, using 1.5 M sodium malonate (pH 7.0)
Cloning: expressed in Escherichia coli strain DL41
Purification: ultracentrifugation, Co2+-Talon resin column chromatography, and Poros HQ column chromatography
Names used: ADRP; Appr-1''-p phosphatase; nonstructural protein 3; nsP3

Keep, S.; Bickerton, E.; Armesto, M.; Britton, P. The ADRP domain from a virulent strain of infectious bronchitis virus is not sufficient to confer a pathogenic phenotype to the attenuated Beaudette strain (2018), J. Gen. Virol., 99, 1097-1102 .
Organisms: infectious bronchitis virus, infectious bronchitis virus M41
Natural substrates and products: ADP-D-ribose 1''-phosphate + H2O -> ADP-D-ribose + phosphate [infectious bronchitis virus, infectious bronchitis virus M41]
Variants: G1051S (inactive) [infectious bronchitis virus]
Names used: ADP-ribose-1''-phosphatase [infectious bronchitis virus]; ADRP [infectious bronchitis virus]; Nsp 3 [infectious bronchitis virus]